# Cobicistat (JAN/USAN/INN)
KEGG drug D09881
Also called: Tybost (TN)

## Properties
Formula: C40H53N7O5S2
Exact mass: 775.3550
Mol weight: 776.03

## Efficacy
Antiviral (potentiator), CYP3A inhibitor

## Diseases
HIV-1 infection

## Metabolism
Enzyme: CYP3A; CYP2D6

## Interactions
CYP inhibition: CYP3A, CYP2D6

## Class
Metabolizing enzyme substrate
DG01644  CYP2D6 substrate
DG01633  CYP3A/CYP3A4 substrate
Metabolizing enzyme inhibitor
DG01645  CYP2D6 inhibitor
DG02852  CYP3A/CYP3A4 inhibitor

## Classification
Anatomical Therapeutic Chemical (ATC) classification > V VARIOUS > V03 ALL OTHER THERAPEUTIC PRODUCTS > V03A ALL OTHER THERAPEUTIC PRODUCTS > V03AX Other therapeutic products > V03AX03 Cobicistat
USP drug classification > Antivirals > Anti-HIV Agents, Other > Cobicistat
Drug groups > Metabolizing enzyme substrate > DG01644  CYP2D6 substrate
Drug groups > Metabolizing enzyme substrate > DG01633  CYP3A/CYP3A4 substrate
Drug groups > Metabolizing enzyme inhibitor > DG01645  CYP2D6 inhibitor
Drug groups > Metabolizing enzyme inhibitor > DG02852  CYP3A/CYP3A4 inhibitor
Target-based classification of drugs > Enzymes > Oxidoreductases (EC1) > Cytochrome P450 > CYP3A
New drug approvals in Europe [br08329.html] > European public assessment reports (EPAR) authorised medicine
Drug metabolizing enzymes and transporters [br08309.html] > Drug metabolizing enzymes

## Comment
Pharmacoenhancer of anti-HIV agents metabolized by CYP3A.
Combination with other antiretroviral
ATC code: V03AX03
Product: D09881<US>
Product (mixture): D10753<US> D10755<JP/US> D10756<US> D10832<JP/US> D11382<JP/US>

## Cross-references
CAS: 1004316-88-4
PubChem: 135626633
PDB-CCD: A1APA[PDBj]
LigandBox: D09881
